Pathway figure: Metabolic model used for 13C-MFA
Paper: A Genome-Scale Metabolic Model Accurately Predicts Fluxes in Central Carbon Metabolism under Stress Conditions. Thomas C.R. Williams, et al. Plant Physiol. 2010 Sep;154(1):311-323. PMC2938150, F1

Caption: Metabolic model used for 13C-MFA. Free net fluxes are indicated in gray. For the control, elevated-temperature treatment, chex2, ana1, and chex3 were free. For the mannitol treatment, where NADP malic enzyme was omitted, chex2 and tca1 were free. Free exchange fluxes for all models are indicated with circles. All other exchange fluxes were constrained to zero during parameter fitting. The arrows indicate the direction of positive flux as defined in the model. Flux names are given in italics. cit, Citrate; fum, fumarate; GABA, γ-aminobutyrate; αKG, α-ketoglutarate; OAA, oxaloacetate; PPP, pentose phosphate pathway. Standard abbreviations of amino acid names are used. Dashed boxes indicate where the subcellular localization of a metabolite or reaction cannot be inferred from the data or from the literature. The letters “p”, “c,” and “m” preceding metabolite names indicate separate pools of that metabolite in the plastid, cytosol, and mitochondrion, respectively. Output of CO2 from the system is included in the model but not illustrated here. [See online article for color version of this figure.]
